Relations of Homo sapiens MYO3A in Comparative Toxicogenomics Database, through Pathway Commons

MYO3A is affected by Aflatoxin B2 alpha [PMID 30157460]; N-Nitrosopyrrolidine [PMID 32234424]; aflatoxin B1 [PMID 27153756]; amiodarone [PMID 19774075]; aristolochic acid A [PMID 33212167]; arsenite(3-) [PMID 23974009]; benzo[a]pyrene [PMID 27901495, 32234424]; benzo[e]pyrene [PMID 30157460]; bis(2-ethylhexyl) phthalate [PMID 31163220]; copper(II) sulfate [PMID 19549813]; endosulfan [PMID 26615145]; methapyrilene [PMID 30157460]; nickel atom [PMID 25583101]; valproic acid [PMID 23179753].